MRPS30: innate immunity interactions
Curated in InnateDB. Organism: Homo sapiens.

MRPS30 interacts with EGR1 (physical association; MRPS30 dna). chromatin immunoprecipitation assay, prostate cancer cell line, PMID 19032775